Reaction: beta-D-glucosamine (MNXM1105684) + H(+) (MNXM1) + sulfate (MNXM58) = N-sulfo-D-glucosamine (MNXM732764) + H2O (WATER)
Mass and charge balanced.
Compounds:
- beta-D-glucosamine (MNXM1105684; chebi:28393), C6H13NO5, charge 0, SMILES N[C@@H]1[C@@H](O)[C@H](O)[C@@H](CO)O[C@H]1O
- H(+) (MNXM1; mnx:PROTON), H, charge 1, SMILES [H+]
- sulfate (MNXM58; chebi:16189), O4S, charge -2, SMILES O=S(=O)([O-])[O-]
- N-sulfo-D-glucosamine (MNXM732764; chebi:57868), C6H12NO8S, charge -1, SMILES O=S(=O)([O-])N[C@H]1C(O)O[C@H](CO)[C@@H](O)[C@@H]1O
- H2O (WATER; mnx:WATER), H2O, charge 0, SMILES [H]O[H]

The same reaction in each source database:
- KEGG: N-Sulfo-D-glucosamine + H2O <=> D-Glucosamine + Sulfate
- MetaCyc: N-sulfo-D-glucosamine + H2O => D-glucosamine + sulfate
- Rhea: N-sulfo-D-glucosamine + H2O = D-glucosamine + sulfate
- ModelSEED: H2O + N-Sulfo-D-glucosamine = Sulfate + GLUM
- ModelSEED: H2O + N-Sulfo-D-glucosamine = Sulfate + beta-D-Glucosamine
- ModelSEED: H2O + N-sulfo-D-glucosamine = Sulfate + GLUM

Names: N-sulfo-D-glucosamine sulfohydrolase; N-Sulfo-D-glucosamine sulfohydrolase; R01963; 2-desoxy-D-glucoside-2-sulphamate sulphohydrolase (sulphamate sulphohydrolase); N-SULFOGLUCOSAMINE-SULFOHYDROLASE-RXN.c; N-sulfoglucosamine sulfohydrolase; heparin sulfamidase; sulfoglucosamine sulfamidase
EC numbers: 3.10.1.1 (N-sulfoglucosamine sulfohydrolase)
Source identifiers: KEGG R01963, MetaCyc N-SULFOGLUCOSAMINE-SULFOHYDROLASE-RXN, Rhea 17881, ModelSEED rxn01441, ModelSEED rxn15286, ModelSEED rxn20237
MetaNetX MNXR107251
